Quantitative Proteomics Analysis of Lettuce (Lactuca sativa L.) Reveals Molecular Basis-Associated Auxin and Photosynthesis with Bolting Induced by High Temperature
Quantitative Proteomics Analysis of Lettuce (Lactuca sativa L.) Reveals Molecular Basis-Associated Auxin and Photosynthesis with Bolting Induced by High Temperature. Jing-Hong Hao, et al. Int J Mol Sci. 2018 Oct;19(10):2967. PMC6213495, F7a

Maps of tryptophan metabolism and plant hormone signal transduction pathways: (A) tryptophan metabolism (auxin biosynthesis pathway); and (B) plant hormone signal transduction pathway. The red rectangles represent increased abundance proteins, and the green rectangles represent decreased abundance proteins. Definition of proteins indicated in A: ALDH, aldehyde dehydrogenase family 2 member mitochondrial; KatE, catalase. Definition of proteins indicated in B: GRP, gibberellin regulated protein; AHP, histidine-containing phosphotransfer protein; NPR1, regulatory protein NPR1; PR-1, pathogenesis-related protein 1. The dotted line means many steps of process; The double line means cytomembrane; +u means ubiquitination; +p means Phosphorylation; Vertical lines mean dissociation; The dotted line with a circle means chemical molecule undergoing several steps to combine with next substance.
